Decreased protection against oxidative stress
Key event 1538, AOP-Wiki

Level of organisation: Cellular
Organ: brain
Upstream events: Binding, Thiol/seleno-proteins involved in protection against oxidative stress
Downstream events: Increase, Oxidative Stress
Taxa (evidence): rat, mouse, human
Life stages: All life stages
Sex: Male, Female

Part of:
- Binding of electrophilic chemicals to SH(thiol)-group of proteins and /or to seleno-proteins involved in protection against oxidative stress during brain development leads to impairment of learning and memory (AOP 17, as key event)
- Binding of electrophilic chemicals to SH(thiol)-group of proteins and /or to seleno-proteins involved in protection against oxidative stress leads to chronic kidney disease (AOP 284, as key event)

How it works:
High levels reactive oxygen species (ROS) can be very damaging to cells and molecules within the cell. As a result, the cell has important defense mechanisms to protect itself from ROS, such as glutathione and selenoenzymes.
Glutathione (GSH) is the most abundant low molecular mass thiol compound synthesized in cells, reaching intracellular concentrations of 1–10 mM, and is the major antioxidant and redox buffer in human cells. In fact, GSH serves as a reducing agent for ROS and other unstable molecules generated by catalytic systems, including glutathione peroxidase (GPx)(Forman, 2009).
Selenium plays a crucial role in antioxidant defense, as one Se atom is absolutely required at the active site of all selenoenzymes, such as GPx and thioredoxin reductase (TrxR), in the form of selenocystein (Rayman, 2000). GPx is an antioxidant enzyme that, in the presence of tripeptide GSH, adds two electrons to reduce H2O2 and lipid peroxides to water and lipid alcohols, respectively, while simultaneously oxidizing GSH to glutathione disulfide. The GPx/GSH system is thought to be a major defense in low-level oxidative stress, and decreased GPx activity or GSH levels may lead to the absence of adequate H2O2 and lipid peroxides detoxification, which may be converted to OH-radicals and lipid peroxyl radicals, respectively, by transition metals (Fe2+) (Brigelius-Flohe, 2013). Thioredoxin reductase (TrxR) is essential for maintaining intracellular redox status. The expression of this small (12 kDa) ubiquitous thiol-active protein is induced by ROS and an elevated serum level may indicate a state of oxidative stress. In this regard, TrxR, a NADPH-dependent lipid hydroperoxide reductase, uses NADPH to maintain the levels of reduced Trx via a mechanism similar to that used by GR to maintain GSH levels, contributing to the maintenance of thiol redox homeostasis in proteins. Importantly, the inhibition of TrxR impairs the cyclical regeneration of Trx activity, as Trx remains in the oxidized state (Bjornstedt, 1995, Zhong, 2002). Other, less studied selenoproteins, such as SelP, H, K, S, R, and W selenoproteins, play a role in antioxidant defense (Pisoschi, 2015, Reeves, 2009)

How it is measured or detected:
- Glutathione (GSH) depletion. GSH can be measured by assaying the ratio of reduced to oxidized glutathione (GSH:GSSG) using a commercially available kit (e.g., http://www.abcam.com/gshgssg-ratio-detection-assay-kit-fluorometric-green-ab138881.html)
- Reduction of GPx activity. The activity of GPx can be measured by a colorimetric assay, using a commercially available kit (e.g., Abcam ab102530)
- Reduction of TrxR activity. The activity of TrxR can be measured by a colorimetric assay, using a commercially available kit (e.g., Abcam ab83463)
- Reduction of Selenoprotein R activity. The methionine sulfoxide reductase activity of SelR can be measured by HPLC (Chen, 2013)
- Selenoprotein P depletion. The depletion in SelP can be measured using an ELISA (e.g., MyBiosource #MBS9301054)
- Selenoprotein W depletion. The depletion in SelW can be measured using an ELISA (e.g., MyBiosource #MBS9312544)
- Selenoprotein S depletion. The depletion in SelS can be measured using an ELISA (e.g., MyBiosource #MBS9306607)
- Selenoprotein H and K depletion. The depletion in SelH and K can be measured by western blotting (Lee, 2015, Novoselov, 2007)

Taxonomic applicability:
Glutathione, GPx and TrxR are present in bacteria, archea, algae, and in the majority of animals, including humans.

References:
Bjornstedt, M., Hamberg, M., Kumar, S., Xue, J., Holmgre, A. (1995) Human thioredoxin reductase directly reduces lipid hydroperoxides by nadph and selenocysteine strongly stimulates the reaction via catalytically generated selenols. J Biol Chem 270, 11761-11764.
Brigelius-Flohe, R., Maiorino, M. (2013) Glutathione peroxidases. Biochim Biophys Acta 1830, 3289-3303.
Chen, P. et al. (2013) Direct Interaction of Selenoprotein R with Clusterin and Its Possible Role in Alzheimer's Disease. PLoS One 8, e66384.
Forman, H.J., Zhang, H., Rinna, A. (2009) Glutathione: overview of its protective roles, measurement, and biosynthesis. Mol Aspects Med 30, 1-12.
Lee, J.H. et al. (2015) Selenoprotein S-dependent Selenoprotein K Binding to p97(VCP) Protein Is Essential for Endoplasmic Reticulum-associated Degradation. J Biol Chem 290, 29941-29952.
Novoselov, S.V. et al. (2007) Selenoprotein H is a nucleolar thioredoxin-like protein with a unique expression pattern. J Biol Chem 282, 11960-11968.
Pisoschi, A.M., Pop, A. (2015) The role of antioxidants in the chemistry of oxidative stress: A review. Eur J Med Chem 97, 55-74.
Rayman, M.P. (2000) The importance of selenium to human health. Lancet 356, 233-241.
Reeves, M.A., Hoffmann, P.R. (2009) The human selenoproteome: recent insights into functions and regulation. Cell Mol Life Sci 66, 2457-2478.
Zhong, L., Holmgren, A. (2002) Mammalian thioredoxin reductases as hydroperoxide reductases. Methods Enzymol 347, 236-243.